A compound

Properties
Formula: C17H16N2O2
Exact mass: 280.1212
Mol weight: 280.3211

Reactions
2 ATP + S-Adenosyl-L-methionine + Anthranilate + L-Phenylalanine <=> this compound + 2 AMP + 2 Diphosphate + S-Adenosyl-L-homocysteine (R10495, EC 6.3.2.40)
this compound + 2-Oxoglutarate + Oxygen <=> Dehydrocyclopeptine + Succinate + CO2 + H2O (R13110, EC 1.14.11.81)

This compound is Cyclopeptine.
KEGG compound C20579
Also called: (3S)-3-Benzyl-4-methyl-3,4-dihydro-1H-1,4-benzodiazepine-2,5-dione

Cross-references
CAS: 50886-63-0
PubChem: 172232316
PDB-CCD: 58K[PDBj]
